Sp1: innate immunity interactions
Curated in InnateDB. Organism: Mus musculus.

- Bcl2 interacts with Sp1 (physical association; Bcl2 dna). chromatin immunoprecipitation assays, B cell, spleen, PMID 16982684
- CSF3 interacts with Sp1 (physical association; CSF3 dna). electrophoretic mobility supershift assay, T cell, spleen, PMID 11418664
- Cebpg physically interacts with Sp1 (physical interaction; Cebpg dna). affinity chromatography technology, epithelial cell, mammary epithelium, PMID 17471507; chromatin immunoprecipitation assays, epithelial cell, mammary epithelium, PMID 17471507
- Csnk2a2 interacts with Sp1 (physical association). coimmunoprecipitation, macrophage, ascites, PMID 18793716
- Fgf10 interacts with Sp1 (physical association; Fgf10 dna). chromatin immunoprecipitation assay, mesenchymal cell, lung, PMID 23558680
- Fgl2 interacts with Sp1 (physical association; Fgl2 dna). unspecified method, PMID 12752447; electrophoretic mobility supershift assay, macrophage, ascites, PMID 16709865
- Jak3 interacts with Sp1 (physical association; Jak3 dna). unspecified method, PMID 14976041; electrophoretic mobility supershift assay, common myeloid progenitor, hematopoietic cell line, PMID 16518416
- Jak3 physically interacts with Sp1 (physical interaction). electrophoretic mobility supershift assay, epithelial cell, collecting duct, PMID 14976041
- MET interacts with Sp1 (physical association; MET dna). electrophoretic mobility supershift assay, epithelial cell, renal medulla, PMID 12569082
- Mina interacts with Sp1 (physical association; Mina dna). chromatin immunoprecipitation assay, T cell, T-cell lymphoma cell, PMID 24324617
- SOCS1 physically interacts with Sp1 (physical interaction; SOCS1 dna). electrophoretic mobility supershift assay, macrophage, ascites, PMID 15545275
- Sp1 interacts with Bsx (physical association; Bsx dna). chromatin immunoprecipitation assay, epithelial cell, teratocarcinoma cell line, PMID 17944879
- Sp1 interacts with Ccl2 (physical association; Ccl2 dna). chromatin immunoprecipitation assays, fibroblast, embryonic fibroblast cell line, PMID 12682245
- Sp1 interacts with Cd40 (physical association; Cd40 dna). electrophoretic mobility supershift assay, macrophage, ascites, PMID 11751910; unspecified method, PMID 11751910
- Sp1 interacts with Cebpb (physical association). anti bait coimmunoprecipitation, fibroblast, embryonic fibroblast cell line, PMID 12665574
- Sp1 interacts with Csnk2a1 (physical association). coimmunoprecipitation, macrophage, ascites, PMID 18793716
- Sp1 interacts with Egr1 (physical association). anti bait coimmunoprecipitation, duct epithelial cell, collecting duct cell line, PMID 12569082; affinity chromatography technology, PMID 12569082
- Sp1 interacts with Mfge8 (physical association; Mfge8 dna). chromatin immunoprecipitation assay, macrophage, ascites, PMID 25711369
- Sp1 interacts with Nfatc1 (physical association). unspecified method, epithelial cell, embryonic kidney cell line, PMID 11493684
- Sp1 interacts with Nfatc2 (physical association). unspecified method, epithelial cell, embryonic kidney cell line, PMID 11493684
- Sp1 interacts with Rest (physical association). anti bait coimmunoprecipitation, epithelial cell, teratocarcinoma cell line, PMID 17944879
- Sp1 interacts with Sell (physical association; Sell dna). chromatin immunoprecipitation assays, T cell, T-cell lymphoma cell, PMID 19041738
- Sp1 interacts with Tnfrsf4 (physical association; Tnfrsf4 dna). electrophoretic mobility supershift assay, T cell, T-cell lymphoma cell, PMID 17641042
- Sp1 physically interacts with Stat3 (physical interaction). coimmunoprecipitation, epithelial cell, mammary epithelium, PMID 17471507
- Srebf1 interacts with Sp1 (physical association; Srebf1 dna). chromatin immunoprecipitation assay, macrophage, bone marrow, PMID 21531336